A drug

## Properties
- Formula: C24H25ClFN5O3
- Exact mass: 485.1630
- Mol weight: 485.94

## Efficacy
- Antineoplastic, Receptor tyrosine kinase inhibitor

## Targets
- EGFR
- ERBB2 (HER2, CD340)
- ERBB4 (HER4)

## Pathways of the targets
- MAPK signaling pathway (hsa04010)
- ErbB signaling pathway (hsa04012)
- Pathways in cancer (hsa05200)

## Metabolism
- Transporter: ABCB1

## Class
- Antineoplastic
- DG01918  Tyrosine kinase inhibitor
- DG01917  Receptor tyrosine kinase inhibitor
- DG03162  EGFR inhibitor
- Transporter substrate
- DG01665  ABCB1 substrate

The drug described above: Afatinib (USAN/INN)
KEGG drug D09724

## Classification
- Anatomical Therapeutic Chemical (ATC) classification > L ANTINEOPLASTIC AND IMMUNOMODULATING AGENTS > L01 ANTINEOPLASTIC AGENTS > L01E PROTEIN KINASE INHIBITORS > L01EB Epidermal growth factor receptor (EGFR) tyrosine kinase inhibitors > L01EB03 Afatinib
- Drug groups > Antineoplastic > DG01918  Tyrosine kinase inhibitor > DG01917  Receptor tyrosine kinase inhibitor > DG03162  EGFR inhibitor > DG00717  Afatinib
- Drug groups > Transporter substrate > DG01665  ABCB1 substrate > DG00717  Afatinib
- Target-based classification of drugs > Protein kinases > Receptor tyrosine kinases (RTK) > EGFR family > EGFR
- Target-based classification of drugs > Protein kinases > Receptor tyrosine kinases (RTK) > EGFR family > ERBB2 (HER2, CD340)
- Target-based classification of drugs > Protein kinases > Receptor tyrosine kinases (RTK) > EGFR family > ERBB4 (HER4)
- Drug metabolizing enzymes and transporters [br08309.html] > Drug transporters

## Comment
- ATC code: L01EB03
- Chemical structure group: DG00717
- Product (DG00717): D09733<JP/US>

## Cross-references
- CAS: 850140-72-6
- PubChem: 124490464
- ChEBI: 61390
- PDB-CCD: 0WM[PDBj]
- LigandBox: D09724
